Automatic matches of the figure's words to Homo sapiens gene names (unchecked): VCP, HSF1, HDAC6

Caption: Cell stress response: activation of the aggresome pathway, HSPs, and transcriptional response. (a) Under nonstress conditions, protein degradation occurs through the proteasome. HDAC6 is sequestered by VCP/p97 and forms a basal complex with HSF1 and HSP90. This keeps HSF1 in its inactive form. (b) Inhibition of the proteasome leads to an increase of misfolded proteins. HDAC6 binds these ubiquitinated protein aggregates and the basal complex disassembles. This complex dissociation activates HSF1, which eventually activates HSPs. The protein aggregates are transported along the MTs to MTOC to form an aggresome and autophagic clearance is activated. HDAC6 can also modulate Hsp90 acetylation levels and affect the maturation of client proteins, such as the glucocorticoid and androgen receptors, impairing gene transcription activation.
Paper: The Role of HDAC6 in Cancer. Grace I. Aldana-Masangkay, et al. J Biomed Biotechnol. 2011;2011:875824. PMC2975074, F3
Pathway figure: Cell stress response: activation of the aggresome pathway, HSPs, and transcriptional response
